adenosylcobinamideGDP salvage from cobinamide II (MetaCyc pathway)

6 reactions in ModelSEED biochemistry, ordered through shared intermediates.

1. GTP + H+ + Adenosyl cobinamide phosphate <=> PPi + Adenosylcobinamide-GDP
  R05222, rxn03537; EC 2.7.7.62
2. ATP + (R)-1-Aminopropan-2-yl phosphate + Adenosylcobyric acid <=> ADP + Phosphate + H+ + Adenosyl cobinamide phosphate
  adenosylcobyric acid:(R)-1-aminopropan-2-yl phosphate ligase, rxn04384; EC 6.3.1.10
3. H2O + Adenosyl cobinamide <=> Adenosylcobyric acid + 1-Aminopropan-2-ol
  CbiZ, rxn20710; EC 3.5.1.90
4. Reduced-Flavoproteins + 2 [corrinoid adenosyltranferase]-cob(II)inamide <=> 3 H+ + Oxidized-Flavoproteins + 2 [corrinoid adenosyltranferase]-cob(I)inamide
  unnamed reaction, rxn41511
5. 2 ATP + 2 H+ + 2 [corrinoid adenosyltranferase]-cob(I)inamide <=> 2 Triphosphate + 2 Adenosyl cobinamide + 2 RH
  unnamed reaction, rxn46140
6. RH + Cbi(II) <=> [corrinoid adenosyltranferase]-cob(II)inamide
  unnamed reaction, rxn47961

Classes: Adenosylcobalamin Salvage from Cobinamide; Cobinamide Salvage; Cobamide Biosynthesis; Vitamin Biosynthesis; Cofactor, Prosthetic Group, Electron Carrier, and Vitamin Biosynthesis

Contained in: superpathway of adenosylcobalamin salvage from cobinamide II